# (2E,6E)-farnesyl diphosphate 10-C-methyltransferase (cyclyzing, pre-sodorifen diphosphate producing)
KEGG reaction R12524

Equation
S-Adenosyl-L-methionine + trans,trans-Farnesyl diphosphate <=> S-Adenosyl-L-homocysteine + Pre-sodorifen diphosphate

Compounds
- S-Adenosyl-L-methionine (C00019, C15H22N6O5S)
- S-Adenosyl-L-homocysteine (C00021, C14H20N6O5S)
- trans,trans-Farnesyl diphosphate (C00448, C15H28O7P2)
- Pre-sodorifen diphosphate (C22209, C16H30O7P2)

Enzymes
- pre-sodorifen synthase (EC 2.1.1.363)
